Organism: Homo sapiens

Regulation collected from pathway and interaction resources:
- hsa-miR-125b targets the mRNA of [this gene product] [miRTarBase; PMID 22689670, 33305155]
- Binding partners, no direction known: EEF1A2 [HINT, HuRI, IntAct; PMID 33961781, 25416956, 31515488, 32296183]; EEF1D [HINT, HuRI, IntAct; PMID 33961781, 32296183]; SMAD2 [HPRD, SPIKE; PMID 15231748]; SMAD9 [HPRD, SPIKE; PMID 15231748, 16189514]

Intercellular roles and location: intracellular

Target: ABTB1
Identifier: Q969K4
Protein name: Ankyrin repeat and BTB/POZ domain-containing protein 1